# Transferred to 1.5.1.20
EC 1.1.1.68
Class: Oxidoreductases > Acting on the CH-OH group of donors > With NAD+ or NADP+ as acceptor

Comment:
- Transferred entry: 5,10-methylenetetrahydrofolate reductase. Now EC 1.5.1.20, methylenetetrahydrofolate reductase [NAD(P)H]

History:
- EC 1.1.1.68 created 1965, deleted 1978 [transferred to EC 1.1.99.15, deleted 1980]
